MNXR169735: reaction in the MetaNetX namespace

Reaction: N(6)-methyl-L-lysyl-[protein] + S-adenosyl-L-homocysteine = L-lysyl-[protein] + S-adenosyl-L-methionine
Not balanced or not checked.
Compounds:
- N(6)-methyl-L-lysyl-[protein] (MNXM1090611; rheaG:13053)
- S-adenosyl-L-homocysteine (MNXM1102167; chebi:57856), C14H20N6O5S, charge 0, SMILES NC1=NC=NC2=C1N=CN2[C@@H]1O[C@H](CSCC[C@H]([NH3+])C(=O)[O-])[C@@H](O)[C@H]1O
- L-lysyl-[protein] (MNXM1091310; rheaG:9752)
- S-adenosyl-L-methionine (MNXM1363767; chebi:59789), C15H23N6O5S, charge 1, SMILES C[S+](CC[C@H]([NH3+])C(=O)[O-])C[C@H]1O[C@@H](N2C=NC3=C2N=CN=C3N)[C@H](O)[C@@H]1O

The same reaction in each source database:
- Rhea 51736: L-lysyl-[protein] + S-adenosyl-L-methionine = N(6)-methyl-L-lysyl-[protein] + S-adenosyl-L-homocysteine + H(+)
